Proposed contribution of TSP-1 linked with ERK1/2 and RhoA signaling pathway in NSAID-treated cells
Growth compensatory role of sulindac sulfide-induced thrombospondin-1 linked with ERK1/2 and RhoA GTPase signaling pathways. Yuseok Moon, et al. Life Sci. ;82(11-12):591-599. PMC2676447, F5

Proposed contribution of TSP-1 linked with ERK1/2 and RhoA signaling pathway in NSAID-treated cells. Sulindac sulfide usually causes cellular growth suppression or cytotoxicity. As the compensatory mechanism, it also induces TSP-1 expression via ERK1/2 signaling pathway. Moreover, activated RhoA signals can enhance TSP-1 induction levels. All of the compensatory signals elevated cellular viability under the cytotoxic NSAID action.

Text mining of the figure suggests these Homo sapiens genes: RHOA, MAPK1, RHOD, THBS1, MAPK3
